Pathway figure: The CDK7 signaling pathway and how it interacts with ER and ER-regulating genes including MYC
Paper: Blockade of CDK7 Reverses Endocrine Therapy Resistance in Breast Cancer. Yasmin M. Attia, et al. Int J Mol Sci. 2020 Apr;21(8):2974. PMC7215326, F6
Text mining of the figure suggests these Homo sapiens genes: CDK7, MYC, TAM

Caption: Schematic illustration of the CDK7 signaling pathway and how it interacts with ER and ER-regulating genes including MYC. ① CDK7 activates ER phosphorylation at serine 118, which augments MYC transcription. ② Targeting CDK7 by siRNA or THZ1 blocks ER phosphorylation and MYC expression which could restore tamoxifen (TAM) toxicity in resistant breast cancers.
